10-methyl-3,6-diaminoacridinium chloride (cpd33235) in ModelSEED biochemistry

formula C14H14N3, charge 1, mass 259.738; SMILES C[n+]1c2cc(N)ccc2cc2ccc(N)cc21; InChIKey XSIOKTWDEOJMGG-UHFFFAOYSA-O

Synonyms: 3,6-diamino-10-methylacridinium; 3,6-diamino-10-methylacridinium chloride; Trypaflavin; acriflavin; acriflavine; euflavine

MetaCyc CPD-21070

Formed in:
- 10-methyl-3,6-diaminoacridinium chloride [inside] <=> 10-methyl-3,6-diaminoacridinium chloride [outside] (rxn45356)
- H+ [outside] + 10-methyl-3,6-diaminoacridinium chloride [outside] <=> H+ [inside] + 10-methyl-3,6-diaminoacridinium chloride [outside] (rxn60754)